BioModels MODEL1011080002: Cottret2010_B_cicadellinicola_Met_Net (part 2 of 4)

Publication: PMID 20838465

This is metabolic network reconstruction of Baumannia cicadellinicola described in the article
Graph-Based Analysis of the Metabolic Exchanges between Two Co-Resident Intracellular Symbionts, Baumannia cicadellinicola and Sulcia muelleri, with Their Insect Host, Homalodisca coagulata.
Cottret L, Milreu PV, Acuña V, Marchetti-Spaccamela A, Stougie L, Charles H, Sagot MF. PLoS Comput Biol. 2010 Sep 2;6(9). pii: e1000904. PMID: 20838465 , DOI: 10.1371/journal.pcbi.1000904
Abstract:
Endosymbiotic bacteria from different species can live inside cells of the same eukaryotic organism. Metabolic exchanges occur between host and bacteria but also between different endocytobionts. Since a complete genome annotation is available for both, we built the metabolic network of two endosymbiotic bacteria, Sulcia muelleri and Baumannia cicadellinicola, that live inside specific cells of the sharpshooter Homalodisca coagulata and studied the metabolic exchanges involving transfers of carbon atoms between the three. We automatically determined the set of metabolites potentially exogenously acquired (seeds) for both metabolic networks. We show that the number of seeds needed by both bacteria in the carbon metabolism is extremely reduced. Moreover, only three seeds are common to both metabolic networks, indicating that the complementarity of the two metabolisms is not only manifested in the metabolic capabilities of each bacterium, but also by their different use of the same environment. Furthermore, our results show that the carbon metabolism of S. muelleri may be completely independent of the metabolic network of B. cicadellinicola. On the contrary, the carbon metabolism of the latter appears dependent on the metabolism of S. muelleri, at least for two essential amino acids, threonine and lysine. Next, in order to define which subsets of seeds (precursor sets) are sufficient to produce the metabolites involved in a symbiotic function, we used a graph-based method, PITUFO, that we recently developed. Our results highly refine our knowledge about the complementarity between the metabolisms of the two bacteria and their host. We thus indicate seeds that appear obligatory in the synthesis of metabolites are involved in the symbiotic function. Our results suggest both B. cicadellinicola and S. muelleri may be completely independent of the metabolites provided by the co-resident endocytobiont to produce the carbon backbone of the metabolites provided to the symbiotic system (ie., thr and lys are only exploited by B. cicadellinicola to produce its proteins).
This model was downloaded as a supplement to the article.

24. NA: NAD+ + precorrin-2 => NADH + sirohydrochlorin
   GENE_ASSOCIATION: ( BCI_0215_cysG ) PROTEIN_ASSOCIATION: ( siroheme synthase ) PROTEIN_CLASS: 1.3.1.76 SUBSYSTEM: siroheme biosynthesis SIDE: NAD SIDE: NADH COFACTOR: NAD COFACTOR: NADH GENERIC: false TYPE: small HOLE: false
25. Orotidine-5'-phosphate decarboxylase: orotidine-5'-phosphate => UMP + CO2
   GENE_ASSOCIATION: ( BCI_0298_pyrF ) PROTEIN_ASSOCIATION: ( orotidine 5'-phosphate decarboxylase//OROTPDECARB-RXN ) PROTEIN_CLASS: 4.1.1.23 SUBSYSTEM: de novo biosynthesis of uridine-5'-monophosphate SUBSYSTEM: de novo biosynthesis of pyrimidine ribonucleotides SIDE: CARBON__45__DIOXIDE GENERIC: false TYPE: small HOLE: false
26. Dihydroorotase: N-carbamoyl-L-aspartate => H2O + dihydroorotate
   GENE_ASSOCIATION: ( BCI_0441_pyrC ) PROTEIN_ASSOCIATION: ( dihydroorotase ) PROTEIN_CLASS: 3.5.2.3 SUBSYSTEM: de novo biosynthesis of uridine-5'-monophosphate SUBSYSTEM: de novo biosynthesis of pyrimidine ribonucleotides SIDE: WATER GENERIC: false TYPE: small HOLE: false
27. Phospho-N-acetylmuramoyl-pentapeptide-transferase: undecaprenyl phosphate + UDP-N-acetylmuramoyl-L-alanyl-D-glutamyl-meso-2,6-diaminoheptanedioate- D-alanyl-D-alanine <=> N-acetylmuramoyl-L-alanyl-D-glutamyl-meso-2,6-diaminoheptane-D-alanyl-D-alanine-diphosphoundecaprenol + UMP
   GENE_ASSOCIATION: ( BCI_0521_mraY ) PROTEIN_ASSOCIATION: ( phospho-N-acetylmuramoyl-pentapeptide- transferase//PHOSNACMURPENTATRANS-RXN ) PROTEIN_CLASS: 2.7.8.13 SUBSYSTEM: peptidoglycan biosynthesis I SIDE: UNDECAPRENYL__45__P SIDE: UMP GENERIC: false TYPE: small HOLE: false
28. IMP cyclohydrolase: phosphoribosyl-formamido-carboxamide => H2O + inosine-5'-phosphate
   GENE_ASSOCIATION: ( BCI_0035_purH ) PROTEIN_ASSOCIATION: ( bifunctional purine biosynthesis protein PurH ) PROTEIN_CLASS: 3.5.4.10 SUBSYSTEM: purine nucleotides de novo biosynthesis II SUBSYSTEM: purine nucleotides de novo biosynthesis I SIDE: WATER GENERIC: false TYPE: small HOLE: false
29. Methionine adenosyltransferase: ATP + H2O + L-methionine => diphosphate + S-adenosyl-L-methionine + phosphate
   GENE_ASSOCIATION: ( BCI_0015_metK ) PROTEIN_ASSOCIATION: ( S-adenosylmethionine synthetase (Methionine adenosyltransferase) (AdoMet synthetase) (MAT)//S-ADENMETSYN-RXN//Methionine adenosyltransferase ) PROTEIN_CLASS: 2.5.1.6 SUBSYSTEM: S-adenosyl-L-methionine cycle SUBSYSTEM: S-adenosylmethionine biosynthesis SIDE: ATP SIDE: WATER SIDE: PPI SIDE: __124__Pi__124__ GENERIC: false TYPE: small HOLE: false
30. 2-dehydropantoate 2-reductase: 2-dehydropantoate + NADPH => NADP+ + L-pantoate
   GENE_ASSOCIATION: ( BCI_0272_panE ) PROTEIN_ASSOCIATION: ( 2-dehydropantoate 2-reductase ) PROTEIN_CLASS: 1.1.1.169 SUBSYSTEM: pantothenate biosynthesis I SIDE: NADPH SIDE: NADP COFACTOR: NADPH COFACTOR: NADP GENERIC: false TYPE: small HOLE: false
31. glutathione synthetase: L-γ-glutamylcysteine + ATP + glycine => glutathione + phosphate + ADP
   GENE_ASSOCIATION: ( BCI_0482_gshB ) PROTEIN_ASSOCIATION: ( glutathione synthetase//GLUTATHIONE-SYN-RXN ) PROTEIN_CLASS: 6.3.2.3 SUBSYSTEM: glutathione biosynthesis SIDE: ATP SIDE: GLY SIDE: __124__Pi__124__ SIDE: ADP COFACTOR: ATP COFACTOR: __124__Pi__124__ COFACTOR: ADP GENERIC: false TYPE: small HOLE: false
32. GTP cyclohydrolase II: GTP + 3 H2O => 2,5-diamino-6-(ribosylamino)-4-(3H)-pyrimidinone 5'-phosphate + formate + diphosphate
   GENE_ASSOCIATION: ( BCI_0300_ribA ) PROTEIN_ASSOCIATION: ( GTP cyclohydrolase II ) PROTEIN_CLASS: 3.5.4.25 SUBSYSTEM: flavin biosynthesis SIDE: WATER SIDE: FORMATE SIDE: PPI GENERIC: false TYPE: small HOLE: false
33. UDP-N-acetylmuramoylalanine--D-glutamate ligase: D-glutamate + UDP-N-acetylmuramoyl-L-alanine + ATP => ADP + phosphate + UDP-N-acetylmuramoyl-L-alanyl-D-glutamate
   GENE_ASSOCIATION: ( BCI_0520_murD ) PROTEIN_ASSOCIATION: ( UDP-N-acetylmuramoylalanine--D-glutamate ligase (UDP-N- acetylmuramoyl-L-alanyl-D-glutamate synthetase) (D-glutamic acid- adding enzyme)//UDP-NACMURALA-GLU-LIG-RXN ) PROTEIN_CLASS: 6.3.2.9 SUBSYSTEM: peptidoglycan biosynthesis I SIDE: ATP SIDE: ADP SIDE: __124__Pi__124__ COFACTOR: ATP COFACTOR: ADP COFACTOR: __124__Pi__124__ GENERIC: false TYPE: small HOLE: false
34. Thymidylate synthase: dUMP + 5,10-methylene-THF <=> dTMP + 7,8-dihydrofolate
   GENE_ASSOCIATION: ( BCI_0544_thyA ) PROTEIN_ASSOCIATION: ( thymidylate synthase ) PROTEIN_CLASS: 2.1.1.45 SUBSYSTEM: de novo biosynthesis of pyrimidine deoxyribonucleotides SUBSYSTEM: formylTHF biosynthesis II SUBSYSTEM: salvage pathways of purine and pyrimidine nucleotides COFACTOR: METHYLENE__45__THF COFACTOR: DIHYDROFOLATE GENERIC: false TYPE: small HOLE: false
35. NA: ATP + dTDP => ADP + dTTP
   GENE_ASSOCIATION: ( BCI_0007_ndk ) PROTEIN_ASSOCIATION: ( Nucleoside diphosphate kinase (NDK) (NDP kinase) (Nucleoside-2-P kinase)//CDPKIN-RXN//DADPKIN-RXN//DCDPKIN-RXN//DGDPKIN-RXN//DTDPKIN-RXN//DUDPKIN-RXN//GDPKIN-RXN//NUCLEOSIDE-DIP-KIN-RXN//UDPKIN-RXN ) PROTEIN_CLASS: 2.7.4.6 SUBSYSTEM: de novo biosynthesis of pyrimidine deoxyribonucleotides SIDE: ATP SIDE: ADP COFACTOR: ATP COFACTOR: ADP GENERIC: false TYPE: small HOLE: false
36. 4-hydroxythreonine-4-phosphate dehydrogenase: NAD+ + 4-(phosphonooxy)-threonine => (2S)-2-amino-3-oxo-4-phosphonooxybutanoate + NADH
   GENE_ASSOCIATION: ( BCI_0564_pdxA ) PROTEIN_ASSOCIATION: ( 4-hydroxythreonine-4-phosphate dehydrogenase ) PROTEIN_CLASS: 1.1.1.262 SUBSYSTEM: pyridoxal 5'-phosphate biosynthesis SUBSYSTEM: superpathway of pyridoxal 5'-phosphate biosynthesis and salvage SIDE: NAD SIDE: NADH COFACTOR: NAD COFACTOR: NADH GENERIC: false TYPE: small HOLE: false
37. Phosphatidylglycerophosphatase: an L-1-phosphatidylglycerol-phosphate + H2O => an L-1-phosphatidyl-glycerol + phosphate
   GENE_ASSOCIATION: ( BCI_0605_pgpA ) PROTEIN_ASSOCIATION: ( phosphatidylglycerophosphatase ) PROTEIN_CLASS: 3.1.3.27 SUBSYSTEM: phospholipid biosynthesis I SUBSYSTEM: cardiolipin biosynthesis I SIDE: WATER SIDE: __124__Pi__124__ GENERIC: true TYPE: small HOLE: false
38. NA: 1-amino-propan-2-one-3-phosphate + 1-deoxy-D-xylulose 5-phosphate => pyridoxine-5'-phosphate + 2 H2O + phosphate
   GENE_ASSOCIATION: ( BCI_0279_pdxJ ) PROTEIN_ASSOCIATION: ( pyridoxal phosphate biosynthetic protein PdxJ ) PROTEIN_CLASS: 2.6.99.2 SUBSYSTEM: pyridoxal 5'-phosphate biosynthesis SUBSYSTEM: superpathway of pyridoxal 5'-phosphate biosynthesis and salvage SIDE: WATER SIDE: __124__Pi__124__ GENERIC: false TYPE: small HOLE: false
39. 3-dehydroquinate synthase: 3-deoxy-D-arabino-heptulosonate-7-phosphate => 3-dehydroquinate + phosphate
   GENE_ASSOCIATION: ( BCI_0023_aroB ) PROTEIN_ASSOCIATION: ( 3-dehydroquinate synthase ) PROTEIN_CLASS: 4.2.3.4 SUBSYSTEM: chorismate biosynthesis SIDE: __124__Pi__124__ GENERIC: false TYPE: small HOLE: false
40. Riboflavin synthase: 2 6,7-dimethyl-8-(1-D-ribityl)lumazine => 5-amino-6-ribitylamino-2,4(1H,3H)-pyrimidinedione + riboflavin
   GENE_ASSOCIATION: ( BCI_0602_ribH ) or ( BCI_0087_ribE ) PROTEIN_ASSOCIATION: ( 6,7-dimethyl-8-ribityllumazine synthase ) or ( riboflavin synthase subunit alpha ) PROTEIN_CLASS: 2.5.1.9 SUBSYSTEM: flavin biosynthesis GENERIC: false TYPE: small HOLE: false
41. NA: ATP + L-glutamate + a 5,10-methylene-tetrahydrofolate => phosphate + a 5,10-methylene-tetrahydrofolate + ADP
   GENE_ASSOCIATION: ( BCI_0366_folC ) PROTEIN_ASSOCIATION: ( dihydrofolate:folylpolyglutamate synthetase//FOLYLPOLYGLUTAMATESYNTH-RXN//FORMYLTHFGLUSYNTH-RXN//RXN0-2921 ) PROTEIN_CLASS: 6.3.2.17 SUBSYSTEM: folate polyglutamylation I SIDE: ATP SIDE: GLT SIDE: __124__Pi__124__ SIDE: ADP COFACTOR: ATP COFACTOR: __124__Pi__124__ COFACTOR: ADP GENERIC: true TYPE: small HOLE: false
42. Thiamine-phosphate kinase: ATP + thiamine-phosphate => ADP + thiamine diphosphate
   GENE_ASSOCIATION: ( BCI_0604_thiL ) PROTEIN_ASSOCIATION: ( thiamine monophosphate kinase//THI-P-KIN-RXN ) PROTEIN_CLASS: 2.7.4.16 SUBSYSTEM: thiamine biosynthesis SIDE: ATP SIDE: ADP COFACTOR: ATP COFACTOR: ADP GENERIC: false TYPE: small HOLE: false
43. Phosphoglucosamine mutase: D-glucosamine-6-phosphate => D-glucosamine 1-phosphate
   GENE_ASSOCIATION: ( BCI_0636_glmM ) PROTEIN_ASSOCIATION: ( Phosphoglucosamine mutase//5.4.2.10-RXN//Phosphoglucosamine mutase ) PROTEIN_CLASS: 5.4.2.10 SUBSYSTEM: UDP-N-acetyl-D-glucosamine biosynthesis I GENERIC: false TYPE: small HOLE: false
44. L-aspartate oxidase: oxygen + L-aspartate + H2O <=> iminoaspartate + ammonia + H2O2
   GENE_ASSOCIATION: ( BCI_0614_nadB ) PROTEIN_ASSOCIATION: ( L-aspartate oxidase ) PROTEIN_CLASS: 1.4.3.16 COFACTOR: L__45__ASPARTATE COFACTOR: OXALACETIC_ACID GENERIC: false TYPE: small HOLE: false
45. Histidinol-phosphate aminotransferase: L-glutamate + imidazole acetol-phosphate => L-histidinol-phosphate + 2-ketoglutarate
   GENE_ASSOCIATION: ( BCI_0403_hisC ) PROTEIN_ASSOCIATION: ( histidinol-phosphate aminotransferase//HISTAMINOTRANS-RXN ) PROTEIN_CLASS: 2.6.1.9 SUBSYSTEM: histidine biosynthesis I SIDE: GLT SIDE: _2__45__KETOGLUTARATE COFACTOR: GLT COFACTOR: _2__45__KETOGLUTARATE GENERIC: false TYPE: small HOLE: false
46. Adenylate kinase: ATP + AMP => 2 ADP
   GENE_ASSOCIATION: ( BCI_0118_adk ) PROTEIN_ASSOCIATION: ( adenylate kinase ) PROTEIN_CLASS: 2.7.4.3 SUBSYSTEM: purine nucleotides de novo biosynthesis I SUBSYSTEM: salvage pathways of purine and pyrimidine nucleotides COFACTOR: ATP COFACTOR: ADP GENERIC: false TYPE: small HOLE: false
47. carbamoyl-phosphate synthetase (glutamine-hydrolysing): H2O + 2 ATP + L-glutamine + HCO3- => L-glutamate + 2 ADP + carbamoyl-phosphate + phosphate
   GENE_ASSOCIATION: ( BCI_0559_carA ) or ( BCI_0560_carB ) PROTEIN_ASSOCIATION: ( carbamoyl-phosphate synthase, small subunit//CARBPSYN-RXN ) or ( carbamoyl-phosphate synthase, large subunit//CARBPSYN-RXN ) PROTEIN_CLASS: 6.3.5.5 SUBSYSTEM: de novo biosynthesis of uridine-5'-monophosphate SUBSYSTEM: de novo biosynthesis of pyrimidine ribonucleotides SIDE: WATER SIDE: ATP SIDE: GLN SIDE: GLT SIDE: ADP SIDE: __124__Pi__124__ COFACTOR: ATP COFACTOR: ADP COFACTOR: __124__Pi__124__ GENERIC: false TYPE: small HOLE: false
48. Glucosamine--fructose-6-phosphate aminotransferase (isomerizing): L-glutamine + fructose-6-phosphate => L-glutamate + D-glucosamine-6-phosphate
   GENE_ASSOCIATION: ( BCI_0138_glmS ) PROTEIN_ASSOCIATION: ( glucosamine--fructose-6-phosphate aminotransferase, isomerizing//L-GLN-FRUCT-6-P-AMINOTRANS-RXN ) PROTEIN_CLASS: 2.6.1.16 SUBSYSTEM: UDP-N-acetyl-D-glucosamine biosynthesis I SIDE: GLN SIDE: GLT GENERIC: false TYPE: small HOLE: false
49. glycine hydroxymethyltransferase: L-serine + tetrahydrofolate <=> 5,10-methylene-THF + H2O + glycine
   GENE_ASSOCIATION: ( BCI_0004_glyA ) PROTEIN_ASSOCIATION: ( serine hydroxymethyltransferase//GLYOHMETRANS-RXN ) PROTEIN_CLASS: 2.1.2.1 SUBSYSTEM: formaldehyde assimilation I (serine pathway) SUBSYSTEM: formylTHF biosynthesis II SUBSYSTEM: glycine biosynthesis I SUBSYSTEM: superpathway of serine and glycine biosynthesis I SUBSYSTEM: folate polyglutamylation I SUBSYSTEM: folate transformations SIDE: WATER COFACTOR: THF COFACTOR: METHYLENE__45__THF GENERIC: false TYPE: small HOLE: false
50. Uroporphyrinogen-III C-methyltransferase: S-adenosyl-L-methionine + precorrin-1 => S-adenosyl-L-homocysteine + precorrin-2
   GENE_ASSOCIATION: ( BCI_0215_cysG ) PROTEIN_ASSOCIATION: ( siroheme synthase ) PROTEIN_CLASS: 2.1.1.107 SUBSYSTEM: adenosylcobalamin biosynthesis II (late cobalt incorporation) SUBSYSTEM: siroheme biosynthesis SUBSYSTEM: adenosylcobalamin biosynthesis I (early cobalt insertion) SIDE: S__45__ADENOSYLMETHIONINE SIDE: ADENOSYL__45__HOMO__45__CYS COFACTOR: S__45__ADENOSYLMETHIONINE COFACTOR: ADENOSYL__45__HOMO__45__CYS GENERIC: false TYPE: small HOLE: false
51. Phosphomethylpyrimidine kinase: ATP + hydroxymethylpyrimidine phosphate => 4-amino-5-hydroxymethyl-2-methylpyrimidine-pyrophosphate + ADP
   GENE_ASSOCIATION: ( BCI_0649_thiD ) PROTEIN_ASSOCIATION: ( phosphomethylpyrimidine kinase ) PROTEIN_CLASS: 2.7.4.7 SUBSYSTEM: thiamine biosynthesis SIDE: ATP SIDE: ADP COFACTOR: ATP COFACTOR: ADP GENERIC: false TYPE: small HOLE: false
52. NA: a fatty acyl CoA + a 2-lysophosphatidate => coenzyme A + an L-phosphatidate
   GENE_ASSOCIATION: ( BCI_0624_plsC ) PROTEIN_ASSOCIATION: ( 1-acyl-sn-glycerol-3-phosphate acyltransferase//1-ACYLGLYCEROL-3-P-ACYLTRANSFER-RXN ) PROTEIN_CLASS: 2.3.1.51 SUBSYSTEM: phospholipid biosynthesis I SUBSYSTEM: CDP-diacylglycerol biosynthesis SIDE: __124__Fatty__45__Acyl__45__CoA__124__ SIDE: CO__45__A COFACTOR: __124__Fatty__45__Acyl__45__CoA__124__ COFACTOR: CO__45__A GENERIC: true TYPE: small HOLE: false
53. Acetyl-CoA carboxylase: ATP + acetyl-CoA + HCO3- + H+ => malonyl-CoA + ADP + phosphate
   GENE_ASSOCIATION: ( BCI_0365_accD ) or ( BCI_0052_accC ) or ( BCI_0051_accB ) or ( BCI_0539_accA ) PROTEIN_ASSOCIATION: ( acetyl-CoA carboxylase, carboxyl transferase, beta subunit//ACETYL-COA-CARBOXYLTRANSFER-RXN//RXN0-5055 ) or ( acetyl-CoA carboxylase biotin carboxylase subunit//ACETYL-COA-CARBOXYLTRANSFER-RXN ) or ( acetyl-CoA carboxylase, biotin carboxyl carrier protein ) or ( acetyl-CoA carboxylase, carboxyl transferase, alpha subunit//ACETYL-COA-CARBOXYLTRANSFER-RXN//RXN0-5055 ) PROTEIN_CLASS: 6.4.1.2 SUBSYSTEM: fatty acid biosynthesis - initial steps I SUBSYSTEM: superpathway of fatty acid biosynthesis SIDE: ATP SIDE: HCO3 SIDE: PROTON SIDE: ADP SIDE: __124__Pi__124__ COFACTOR: ATP COFACTOR: ADP COFACTOR: __124__Pi__124__ GENERIC: false TYPE: small HOLE: false
54. NA: ATP + dCDP => dCTP + ADP
   GENE_ASSOCIATION: ( BCI_0007_ndk ) PROTEIN_ASSOCIATION: ( Nucleoside diphosphate kinase (NDK) (NDP kinase) (Nucleoside-2-P kinase)//CDPKIN-RXN//DADPKIN-RXN//DCDPKIN-RXN//DGDPKIN-RXN//DTDPKIN-RXN//DUDPKIN-RXN//GDPKIN-RXN//NUCLEOSIDE-DIP-KIN-RXN//UDPKIN-RXN ) PROTEIN_CLASS: 2.7.4.6 SUBSYSTEM: de novo biosynthesis of pyrimidine deoxyribonucleotides SIDE: ATP SIDE: ADP COFACTOR: ATP COFACTOR: ADP GENERIC: false TYPE: small HOLE: false
55. NA: 9-mercaptodethiobiotin => biotin
   GENE_ASSOCIATION: ( BCI_0246_bioB ) PROTEIN_ASSOCIATION: ( biotin synthase ) PROTEIN_CLASS: 2.8.1.6 SUBSYSTEM: biotin biosynthesis II GENERIC: false TYPE: small HOLE: false
56. NA: a sulfur donor + a sulfurated sulfur donor + dethiobiotin => an unsulfurated sulfur acceptor + 9-mercaptodethiobiotin
   GENE_ASSOCIATION: ( BCI_0246_bioB ) PROTEIN_ASSOCIATION: ( biotin synthase ) PROTEIN_CLASS: 2.8.1.6 SUBSYSTEM: biotin biosynthesis II SIDE: CPD__45__249 SIDE: __124__Sulfurated__45__Sulfur__45__Acceptors__124__ SIDE: __124__Unsulfurated__45__Sulfur__45__Acceptors__124__ GENERIC: true TYPE: small HOLE: false
57. Phosphoribosyl-ATP pyrophosphatase: phosphoribosyl-ATP + H2O => diphosphate + phosphoribosyl-AMP
   GENE_ASSOCIATION: ( BCI_0398_hisI ) PROTEIN_ASSOCIATION: ( phosphoribosyl-AMP cyclohydrolase//HISTCYCLOHYD-RXN ) PROTEIN_CLASS: 3.6.1.31 SUBSYSTEM: histidine biosynthesis I SIDE: WATER SIDE: PPI GENERIC: false TYPE: small HOLE: false
58. dethiobiotin synthetase: 7,8-diaminopelargonate + ATP + CO2 => ADP + phosphate + dethiobiotin
   GENE_ASSOCIATION: ( BCI_0249_bioD ) PROTEIN_ASSOCIATION: ( Dethiobiotin synthetase (Dethiobiotin synthase) (DTB synthetase) (DTBS)//DETHIOBIOTIN-SYN-RXN//Dethiobiotin synthase ) PROTEIN_CLASS: 6.3.3.3 SUBSYSTEM: biotin biosynthesis II SUBSYSTEM: biotin biosynthesis I SIDE: ATP SIDE: CARBON__45__DIOXIDE SIDE: ADP SIDE: __124__Pi__124__ COFACTOR: ATP COFACTOR: ADP COFACTOR: __124__Pi__124__ GENERIC: false TYPE: small HOLE: false
59. Imidazoleglycerol-phosphate dehydratase: D-erythro-imidazole-glycerol-phosphate => H2O + imidazole acetol-phosphate
   GENE_ASSOCIATION: ( BCI_0402_hisB ) PROTEIN_ASSOCIATION: ( imidazole glycerol-phosphate dehydratase/histidinol phosphatase//HISTIDPHOS-RXN//IMIDPHOSDEHYD-RXN ) PROTEIN_CLASS: 4.2.1.19 SUBSYSTEM: histidine biosynthesis I SIDE: WATER GENERIC: false TYPE: small HOLE: false
60. Adenosylmethionine--8-amino-7-oxononanoate aminotransferase: S-adenosyl-L-methionine + 7-keto-8-aminopelargonate => S-adenosyl-4-methylthio-2-oxobutanoate + 7,8-diaminopelargonate
   GENE_ASSOCIATION: ( BCI_0245_bioA ) PROTEIN_ASSOCIATION: ( adenosylmethionine--8-amino-7-oxononanoate transaminase ) PROTEIN_CLASS: 2.6.1.62 SUBSYSTEM: biotin biosynthesis II SUBSYSTEM: biotin biosynthesis I SIDE: S__45__ADENOSYLMETHIONINE SIDE: S__45__ADENOSYL__45__4__45__METHYLTHIO__45__2__45__OXOBUTANOATE GENERIC: false TYPE: small HOLE: false
61. Cysteine synthase: hydrogen sulfide + O-acetyl-L-serine => acetate + L-cysteine
   GENE_ASSOCIATION: ( BCI_0068_cysK ) PROTEIN_ASSOCIATION: ( cysteine synthase A ) PROTEIN_CLASS: 2.5.1.47 SUBSYSTEM: superpathway of cysteine biosynthesis SUBSYSTEM: cysteine biosynthesis I SIDE: ACET GENERIC: false TYPE: small HOLE: false
62. O-succinylhomoserine (thiol)-lyase: O-succinyl-L-homoserine + L-cysteine => cystathionine + succinate
   GENE_ASSOCIATION: ( BCI_0163_metB ) PROTEIN_ASSOCIATION: ( O-succinylhomoserine (thiol)-lyase//METBALT-RXN//O-SUCCHOMOSERLYASE-RXN ) PROTEIN_CLASS: 2.5.1.48 SUBSYSTEM: methionine biosynthesis I SIDE: CYS SIDE: SUC GENERIC: false TYPE: small HOLE: false
63. NA: ATP + CDP <=> ADP + CTP
   GENE_ASSOCIATION: ( BCI_0007_ndk ) PROTEIN_ASSOCIATION: ( Nucleoside diphosphate kinase (NDK) (NDP kinase) (Nucleoside-2-P kinase)//CDPKIN-RXN//DADPKIN-RXN//DCDPKIN-RXN//DGDPKIN-RXN//DTDPKIN-RXN//DUDPKIN-RXN//GDPKIN-RXN//NUCLEOSIDE-DIP-KIN-RXN//UDPKIN-RXN ) PROTEIN_CLASS: 2.7.4.6 SUBSYSTEM: pyrimidine ribonucleotides interconversion SUBSYSTEM: salvage pathways of pyrimidine ribonucleotides SUBSYSTEM: de novo biosynthesis of pyrimidine ribonucleotides SIDE: ATP SIDE: ADP COFACTOR: ATP COFACTOR: CDP COFACTOR: ADP COFACTOR: CTP GENERIC: false TYPE: small HOLE: false
64. Ribose 5-phosphate epimerase: D-ribose-5-phosphate <=> D-ribulose-5-phosphate
   GENE_ASSOCIATION: ( BCI_0647_rpiA ) PROTEIN_ASSOCIATION: ( ribose-5-phosphate isomerase A//RIB5PISOM-RXN ) PROTEIN_CLASS: 5.3.1.6 SUBSYSTEM: pentose phosphate pathway SUBSYSTEM: pentose phosphate pathway (non-oxidative branch) SUBSYSTEM: formaldehyde assimilation II (RuMP Cycle) GENERIC: false TYPE: small HOLE: false
65. biotin synthase: 2 S-adenosyl-L-methionine + dethiobiotin + a sulfurated sulfur donor + a sulfur donor => an unsulfurated sulfur acceptor + biotin + 2 L-methionine + 2 5'-deoxyadenosine
   GENE_ASSOCIATION: ( BCI_0246_bioB ) PROTEIN_ASSOCIATION: ( biotin synthase ) PROTEIN_CLASS: 2.8.1.6 SUBSYSTEM: biotin biosynthesis I SIDE: S__45__ADENOSYLMETHIONINE SIDE: __124__Sulfurated__45__Sulfur__45__Acceptors__124__ SIDE: CPD__45__249 SIDE: __124__Unsulfurated__45__Sulfur__45__Acceptors__124__ SIDE: MET SIDE: CH33ADO GENERIC: true TYPE: small HOLE: false
66. Serine O-acetyltransferase: L-serine + acetyl-CoA => coenzyme A + O-acetyl-L-serine
   GENE_ASSOCIATION: ( BCI_0172_cysE ) PROTEIN_ASSOCIATION: ( serine acetyltransferase//SERINE-O-ACETTRAN-RXN ) PROTEIN_CLASS: 2.3.1.30 SUBSYSTEM: superpathway of cysteine biosynthesis SUBSYSTEM: cysteine biosynthesis I SIDE: ACETYL__45__COA SIDE: CO__45__A COFACTOR: ACETYL__45__COA COFACTOR: CO__45__A GENERIC: false TYPE: small HOLE: false
67. Nicotinate-nucleotide pyrophosphorylase (carboxylating): CO2 + diphosphate + nicotinate nucleotide => 5-phosphoribosyl 1-pyrophosphate + quinolinate
   GENE_ASSOCIATION: ( BCI_0513_nadC ) PROTEIN_ASSOCIATION: ( nicotinate-nucleotide pyrophosphorylase//QUINOPRIBOTRANS-RXN ) PROTEIN_CLASS: 2.4.2.19 SUBSYSTEM: NAD biosynthesis I (from aspartate) SUBSYSTEM: aspartate superpathway SIDE: CARBON__45__DIOXIDE SIDE: PPI SIDE: PRPP GENERIC: false TYPE: small HOLE: false
68. NA: 5-amino-6-(5'-phosphoribosylamino)uracil + NADPH + H+ => 5-amino-6-(5'-phosphoribitylamino)uracil + NADP+
   GENE_ASSOCIATION: ( BCI_0601_ribD ) PROTEIN_ASSOCIATION: ( riboflavin biosynthesis protein RibD//RIBOFLAVINSYNDEAM-RXN//RIBOFLAVINSYNREDUC-RXN ) PROTEIN_CLASS: 1.1.1.193 SUBSYSTEM: flavin biosynthesis SIDE: NADPH SIDE: PROTON SIDE: NADP COFACTOR: NADPH COFACTOR: NADP GENERIC: false TYPE: small HOLE: false
69. Phosphoglycerate kinase: 3-phosphoglycerate + ATP <=> 1,3-diphosphateglycerate + ADP
   GENE_ASSOCIATION: ( BCI_0645_pgk ) PROTEIN_ASSOCIATION: ( phosphoglycerate kinase ) PROTEIN_CLASS: 2.7.2.3 SUBSYSTEM: glycolysis I SUBSYSTEM: superpathway of glycolysis, pyruvate dehydrogenase, TCA, and glyoxylate bypass SUBSYSTEM: gluconeogenesis SIDE: ATP SIDE: ADP COFACTOR: ATP COFACTOR: ADP GENERIC: false TYPE: small HOLE: false
70. Phosphogluconate dehydrogenase (decarboxylating): NAD(P)+ + 6-phospho-D-gluconate => CO2 + NAD(P)H + D-ribulose-5-phosphate
   GENE_ASSOCIATION: ( BCI_0397_gnd ) PROTEIN_ASSOCIATION: ( 6-phosphogluconate dehydrogenase, decarboxylating//6PGLUCONDEHYDROG-RXN ) PROTEIN_CLASS: 1.1.1.44 SUBSYSTEM: pentose phosphate pathway SUBSYSTEM: pentose phosphate pathway (oxidative branch) SIDE: NAD__45__P__45__OR__45__NOP SIDE: CARBON__45__DIOXIDE SIDE: NADH__45__P__45__OR__45__NOP COFACTOR: NAD__45__P__45__OR__45__NOP COFACTOR: NADH__45__P__45__OR__45__NOP GENERIC: true TYPE: small HOLE: false
71. CTP synthetase: ATP + H2O + L-glutamine + UTP => ADP + L-glutamate + phosphate + CTP
   GENE_ASSOCIATION: ( BCI_0222_pyrG ) PROTEIN_ASSOCIATION: ( CTP synthase (UTP--ammonia ligase) (CTP synthetase)//CTPSYN-RXN//CTP synthase ) PROTEIN_CLASS: 6.3.4.2 SUBSYSTEM: pyrimidine ribonucleotides interconversion SUBSYSTEM: de novo biosynthesis of pyrimidine ribonucleotides SIDE: ATP SIDE: WATER SIDE: GLN SIDE: ADP SIDE: GLT SIDE: __124__Pi__124__ COFACTOR: ATP COFACTOR: ADP COFACTOR: __124__Pi__124__ GENERIC: false TYPE: small HOLE: false
72. NA: uroporphyrinogen-III + S-adenosyl-L-methionine => precorrin-1 + S-adenosyl-L-homocysteine
   GENE_ASSOCIATION: ( BCI_0215_cysG ) PROTEIN_ASSOCIATION: ( siroheme synthase ) PROTEIN_CLASS: 2.1.1.107 SUBSYSTEM: adenosylcobalamin biosynthesis II (late cobalt incorporation) SUBSYSTEM: siroheme biosynthesis SUBSYSTEM: adenosylcobalamin biosynthesis I (early cobalt insertion) SIDE: S__45__ADENOSYLMETHIONINE SIDE: ADENOSYL__45__HOMO__45__CYS COFACTOR: S__45__ADENOSYLMETHIONINE COFACTOR: ADENOSYL__45__HOMO__45__CYS GENERIC: false TYPE: small HOLE: false
73. NAD(+) synthetase (glutamine-hydrolysing): L-glutamine + H2O + ATP + deamido-NAD => NAD+ + AMP + L-glutamate + diphosphate
   GENE_ASSOCIATION: ( BCI_0288_nadE ) PROTEIN_ASSOCIATION: ( NAD synthetase//NAD-SYNTH-NH3-RXN ) PROTEIN_CLASS: 6.3.5.1 SUBSYSTEM: NAD biosynthesis I (from aspartate) SUBSYSTEM: aspartate superpathway SIDE: GLN SIDE: WATER SIDE: ATP SIDE: AMP SIDE: GLT SIDE: PPI COFACTOR: ATP COFACTOR: AMP COFACTOR: PPI GENERIC: false TYPE: small HOLE: false
74. NA: L-glutamate + an N10-formyl-tetrahydrofolate + ATP => an N10-formyl-tetrahydrofolate + phosphate + ADP
   GENE_ASSOCIATION: ( BCI_0366_folC ) PROTEIN_ASSOCIATION: ( dihydrofolate:folylpolyglutamate synthetase//FOLYLPOLYGLUTAMATESYNTH-RXN//FORMYLTHFGLUSYNTH-RXN//RXN0-2921 ) PROTEIN_CLASS: 6.3.2.17 SUBSYSTEM: formylTHF biosynthesis II SUBSYSTEM: folate polyglutamylation I SIDE: GLT SIDE: ATP SIDE: __124__Pi__124__ SIDE: ADP COFACTOR: ATP COFACTOR: __124__Pi__124__ COFACTOR: ADP GENERIC: true TYPE: small HOLE: false
75. NA: allothreonine <=> glycine + acetaldehyde
   GENE_ASSOCIATION: ( BCI_0004_glyA ) PROTEIN_ASSOCIATION: ( serine hydroxymethyltransferase//GLYOHMETRANS-RXN ) PROTEIN_CLASS: NA GENERIC: true TYPE: small HOLE: false
76. Guanylate kinase: GMP + ATP => ADP + GDP
   GENE_ASSOCIATION: ( BCI_0110_gmk ) PROTEIN_ASSOCIATION: ( Guanylate kinase (GMP kinase)//GUANYL-KIN-RXN//Guanylate kinase ) PROTEIN_CLASS: 2.7.4.8 SUBSYSTEM: purine nucleotides de novo biosynthesis I SUBSYSTEM: salvage pathways of purine and pyrimidine nucleotides COFACTOR: ATP COFACTOR: ADP GENERIC: false TYPE: small HOLE: false
77. IMP dehydrogenase: NAD+ + H2O + inosine-5'-phosphate => NADH + xanthosine-5-phosphate
   GENE_ASSOCIATION: ( BCI_0651_guaB ) PROTEIN_ASSOCIATION: ( inosine-5'-monophosphate dehydrogenase//IMP-DEHYDROG-RXN ) PROTEIN_CLASS: 1.1.1.205 SUBSYSTEM: purine nucleotides de novo biosynthesis II SUBSYSTEM: purine nucleotides de novo biosynthesis I SIDE: NAD SIDE: WATER SIDE: NADH COFACTOR: NAD COFACTOR: NADH GENERIC: false TYPE: small HOLE: false
78. NA: D-alanine + pyridoxal 5'-phosphate <=> pyridoxamine 5'-phosphate + pyruvate
   GENE_ASSOCIATION: ( BCI_0004_glyA ) PROTEIN_ASSOCIATION: ( serine hydroxymethyltransferase//GLYOHMETRANS-RXN ) PROTEIN_CLASS: NA GENERIC: false TYPE: small HOLE: false
79. NA: D-ribulose-5-phosphate => formate + 3,4-dihydroxy-2-butanone-4-P
   GENE_ASSOCIATION: ( BCI_0623_ribB ) PROTEIN_ASSOCIATION: ( 3,4-dihydroxy-2-butanone 4-phosphate synthase ) PROTEIN_CLASS: NA SUBSYSTEM: flavin biosynthesis SIDE: FORMATE GENERIC: false TYPE: small HOLE: false
80. Phosphoglycerate mutase: 3-phosphoglycerate <=> 2-phosphoglycerate
   GENE_ASSOCIATION: ( BCI_0251_gpmA ) PROTEIN_ASSOCIATION: ( phosphoglycerate mutase ) PROTEIN_CLASS: 5.4.2.1 SUBSYSTEM: glycolysis I SUBSYSTEM: formaldehyde assimilation I (serine pathway) SUBSYSTEM: superpathway of glycolysis, pyruvate dehydrogenase, TCA, and glyoxylate bypass SUBSYSTEM: gluconeogenesis GENERIC: false TYPE: small HOLE: false
81. NA: dGDP + ATP => dGTP + ADP
   GENE_ASSOCIATION: ( BCI_0007_ndk ) PROTEIN_ASSOCIATION: ( Nucleoside diphosphate kinase (NDK) (NDP kinase) (Nucleoside-2-P kinase)//CDPKIN-RXN//DADPKIN-RXN//DCDPKIN-RXN//DGDPKIN-RXN//DTDPKIN-RXN//DUDPKIN-RXN//GDPKIN-RXN//NUCLEOSIDE-DIP-KIN-RXN//UDPKIN-RXN ) PROTEIN_CLASS: 2.7.4.6 SUBSYSTEM: purine nucleotides de novo biosynthesis I COFACTOR: ATP COFACTOR: ADP GENERIC: false TYPE: small HOLE: false
82. Shikimate 5-dehydrogenase: 3-dehydro-shikimate + NADPH => shikimate + NADP+
   GENE_ASSOCIATION: ( BCI_0418_aroE ) PROTEIN_ASSOCIATION: ( dehydroshikimate reductase//SHIKIMATE-5-DEHYDROGENASE-RXN ) PROTEIN_CLASS: 1.1.1.25 SUBSYSTEM: chorismate biosynthesis SIDE: NADPH SIDE: NADP COFACTOR: NADPH COFACTOR: NADP GENERIC: false TYPE: small HOLE: false
83. Diaminopimelate epimerase: L,L-diaminopimelate => meso-diaminopimelate
   GENE_ASSOCIATION: ( BCI_0125_dapF ) PROTEIN_ASSOCIATION: ( diaminopimelate epimerase ) PROTEIN_CLASS: 5.1.1.7 SUBSYSTEM: lysine biosynthesis I SUBSYSTEM: superpathway of lysine, threonine and methionine biosynthesis I SUBSYSTEM: aspartate superpathway GENERIC: false TYPE: small HOLE: false
84. NA: 5,10-methenyltetrahydrofolate + H2O => 5-formyl-tetrahydrofolate
   GENE_ASSOCIATION: ( BCI_0004_glyA ) PROTEIN_ASSOCIATION: ( serine hydroxymethyltransferase//GLYOHMETRANS-RXN ) PROTEIN_CLASS: NA SUBSYSTEM: formylTHF biosynthesis II SIDE: WATER GENERIC: false TYPE: small HOLE: false
85. Hydroxymethylbilane synthase: 4 porphobilinogen + H2O => 4 ammonia + hydroxymethylbilane
   GENE_ASSOCIATION: ( BCI_0061_hemC ) PROTEIN_ASSOCIATION: ( Porphobilinogen deaminase (PBG) (Hydroxymethylbilane synthase) (HMBS) (Pre-uroporphyrinogen synthase)//OHMETHYLBILANESYN-RXN//Hydroxymethylbilane synthase ) PROTEIN_CLASS: 2.5.1.61 SUBSYSTEM: tetrapyrrole biosynthesis I SIDE: WATER SIDE: AMMONIA GENERIC: false TYPE: small HOLE: false
86. 6-phosphofructokinase: ATP + fructose-6-phosphate => fructose-1,6-bisphosphate + ADP
   GENE_ASSOCIATION: ( BCI_0171_pfkA ) PROTEIN_ASSOCIATION: ( 6-phosphofructokinase//6PFRUCTPHOS-RXN ) PROTEIN_CLASS: 2.7.1.11 SUBSYSTEM: glycolysis I SUBSYSTEM: superpathway of glycolysis, pyruvate dehydrogenase, TCA, and glyoxylate bypass SUBSYSTEM: formaldehyde assimilation II (RuMP Cycle) SIDE: ATP SIDE: ADP COFACTOR: ATP COFACTOR: ADP GENERIC: false TYPE: small HOLE: false
87. Glucosamine-1-phosphate N-acetyltransferase: acetyl-CoA + D-glucosamine 1-phosphate => coenzyme A + N-acetyl-glucosamine-1-phosphate
   GENE_ASSOCIATION: ( BCI_0139_glmU ) PROTEIN_ASSOCIATION: ( Bifunctional protein glmU [Includes: UDP-N-acetylglucosamine pyrophosphorylase (N-acetylglucosamine-1-phosphate uridyltransferase); Glucosamine-1-phosphate N-acetyltransferase ]//2.3.1.157-RXN//NAG1P- ) PROTEIN_CLASS: 2.3.1.157 SUBSYSTEM: UDP-N-acetyl-D-glucosamine biosynthesis I SIDE: ACETYL__45__COA SIDE: CO__45__A COFACTOR: ACETYL__45__COA COFACTOR: CO__45__A GENERIC: false TYPE: small HOLE: false